necrostatin-1
Rattus norvegicus, Comparative Toxicogenomics Database, MeSH C507699

Interactions in context:
- necrostatin-1 inhibits the reaction [Doxorubicin results in increased expression of BAX mRNA] (PMID 35137609)
- necrostatin-1 inhibits the reaction [Doxorubicin results in decreased expression of BCL2 mRNA] (PMID 35137609)
- necrostatin-1 inhibits the reaction [Doxorubicin results in increased expression of CASP3 mRNA] (PMID 35137609)
- Cycloheximide promotes the reaction [necrostatin-1 inhibits the reaction [Dibutyl Phthalate results in decreased expression of CDH1 protein]] (PMID 39461407)
- necrostatin-1 inhibits the reaction [Dibutyl Phthalate results in decreased expression of CDH1 protein] (PMID 39461407)
- necrostatin-1 inhibits the reaction [Dibutyl Phthalate results in increased expression of CDH2 protein] (PMID 39461407)
- necrostatin-1 inhibits the reaction [Dibutyl Phthalate results in decreased expression of CLDN1 protein] (PMID 39461407)
- necrostatin-1 inhibits the reaction [Doxorubicin results in increased expression of CYBB mRNA] (PMID 35137609)
- necrostatin-1 inhibits the reaction [Paclitaxel results in increased expression of IL1B protein] (PMID 34056794, 38459698)
- necrostatin-1 inhibits the reaction [Paclitaxel results in increased expression of MLKL protein] (PMID 34056794, 38459698)
- necrostatin-1 inhibits the reaction [Paclitaxel results in increased expression of RIPK3 protein] (PMID 34056794, 38459698)
- necrostatin-1 inhibits the reaction [Dibutyl Phthalate results in decreased expression of TJP1 protein] (PMID 39461407)
- necrostatin-1 inhibits the reaction [Paclitaxel results in increased expression of TNF protein] (PMID 34056794, 38459698)
- necrostatin-1 inhibits the reaction [Dibutyl Phthalate results in increased expression of VIM protein] (PMID 39461407)

Effects on cell and tissue processes:
- necrostatin-1 inhibits the reaction [Paclitaxel results in increased behavioral response to pain], in Foot (PMID 34056794)
- necrostatin-1 inhibits the reaction [ferric oxide analog promotes the reaction [Acrolein results in decreased cell population proliferation]], in Myocytes, Cardiac, Cell Line (PMID 24847785)
- necrostatin-1 affects the reaction [ATG5 protein affects the reaction [alpha-Chlorohydrin promotes the reaction [glycidol results in decreased cellular metabolic process]]], in Kidney, Cell Line (PMID 33187795)
- necrostatin-1 affects the reaction [ATG5 protein affects the reaction [alpha-Chlorohydrin results in decreased cellular metabolic process]], in Kidney, Cell Line (PMID 33187795)
- necrostatin-1 affects the reaction [ATG5 protein affects the reaction [glycidol promotes the reaction [alpha-Chlorohydrin results in decreased cellular metabolic process]]], in Kidney, Cell Line (PMID 33187795)
- [necrostatin-1 co-treated with 3-methyladenine] inhibits the reaction [1-Methyl-4-phenylpyridinium results in decreased cellular metabolic process], in PC12 Cells (PMID 33737050)
- necrostatin-1 inhibits the reaction [alpha-Chlorohydrin promotes the reaction [glycidol results in decreased cellular metabolic process]], in Kidney, Cell Line (PMID 33187795)
- necrostatin-1 inhibits the reaction [alpha-Chlorohydrin results in decreased cellular metabolic process], in Kidney, Cell Line (PMID 33187795)
- necrostatin-1 inhibits the reaction [glycidol promotes the reaction [alpha-Chlorohydrin results in decreased cellular metabolic process]], in Kidney, Cell Line (PMID 33187795)
- necrostatin-1 inhibits the reaction [glycidol results in decreased cellular metabolic process], in Kidney, Cell Line (PMID 33187795)
- necrostatin-1 inhibits the reaction [Hydrogen Peroxide results in decreased cellular metabolic process], in Retina, Cell Line, Transformed (PMID 36639873)
- necrostatin-1 inhibits the reaction [[lead acetate results in increased abundance of Lead] which results in decreased cellular metabolic process], in Choroid Plexus, Epithelial Cells, Cell Line, Transformed (PMID 36642386)
- necrostatin-1 affects the reaction [Doxorubicin results in increased collagen fibril organization], in Heart, Myocardium (PMID 35137609)
- necrostatin-1 inhibits the reaction [Paclitaxel results in increased detection of mechanical stimulus involved in sensory perception of pain], in Foot (PMID 34056794)
- necrostatin-1 inhibits the reaction [[Doxorubicin affects detection of oxidative stress] which results in increased abundance of Malondialdehyde], in Heart (PMID 35137609)
- necrostatin-1 inhibits the reaction [Paclitaxel results in increased detection of temperature stimulus involved in sensory perception of pain], in Foot (PMID 34056794)
- [necrostatin-1 affects the susceptibility to [Oxygen deficiency co-treated with Blood Glucose deficiency]] which results in decreased DNA catabolic process, endonucleolytic, in Intestinal Mucosa (PMID 29605020)
- necrostatin-1 promotes the reaction [[N-(oxo-5,6-dihydrophenanthridin-2-yl)-N,N-dimethylacetamide hydrochloride affects the susceptibility to [Oxygen deficiency co-treated with Blood Glucose deficiency]] which results in decreased DNA catabolic process, endonucleolytic], in Intestinal Mucosa (PMID 29605020)
- N-(oxo-5,6-dihydrophenanthridin-2-yl)-N,N-dimethylacetamide hydrochloride promotes the reaction [[necrostatin-1 affects the susceptibility to [Oxygen deficiency co-treated with Blood Glucose deficiency]] which results in decreased DNA catabolic process, endonucleolytic], in Intestinal Mucosa (PMID 29605020)
- necrostatin-1 inhibits the reaction [Paclitaxel results in increased glial cell activation], in Ganglia, Spinal, Neuroglia (PMID 34056794)
- necrostatin-1 affects the reaction [Doxorubicin results in increased hyaline inclusion], in Heart, Myocardium (PMID 35137609)
- necrostatin-1 inhibits the reaction [Paclitaxel results in increased inflammatory response], in Spinal Cord Dorsal Horn (PMID 38459698)
- necrostatin-1 inhibits the reaction [[Paclitaxel results in increased inflammatory response] which results in increased expression of IL1B protein], in Spinal Cord Dorsal Horn (PMID 38459698)
- necrostatin-1 inhibits the reaction [[Paclitaxel results in increased inflammatory response] which results in increased expression of TNF protein], in Spinal Cord Dorsal Horn (PMID 38459698)
- necrostatin-1 inhibits the reaction [[Oxygen deficiency co-treated with Blood Glucose deficiency] results in decreased intestinal epithelial structure maintenance], in Intestinal Mucosa (PMID 29605020)
- necrostatin-1 promotes the reaction [N-(oxo-5,6-dihydrophenanthridin-2-yl)-N,N-dimethylacetamide hydrochloride inhibits the reaction [[Oxygen deficiency co-treated with Blood Glucose deficiency] results in decreased intestinal epithelial structure maintenance]], in Intestinal Mucosa (PMID 29605020)
- N-(oxo-5,6-dihydrophenanthridin-2-yl)-N,N-dimethylacetamide hydrochloride promotes the reaction [necrostatin-1 inhibits the reaction [[Oxygen deficiency co-treated with Blood Glucose deficiency] results in decreased intestinal epithelial structure maintenance]], in Intestinal Mucosa (PMID 29605020)
- necrostatin-1 inhibits the reaction [[Doxorubicin affects lipid catabolic process] which results in increased abundance of Malondialdehyde], in Heart (PMID 35137609)
- necrostatin-1 inhibits the reaction [Paclitaxel results in increased necroptotic process], in Ganglia, Spinal, Neurons (PMID 34056794)
- necrostatin-1 inhibits the reaction [Paclitaxel results in increased necroptotic process], in Spinal Cord Dorsal Horn (PMID 38459698)
- necrostatin-1 inhibits the reaction [[Oxygen deficiency co-treated with Blood Glucose deficiency] results in increased positive regulation of NAD+ ADP-ribosyltransferase activity], in Intestinal Mucosa (PMID 29605020)
- necrostatin-1 promotes the reaction [N-(oxo-5,6-dihydrophenanthridin-2-yl)-N,N-dimethylacetamide hydrochloride inhibits the reaction [[Oxygen deficiency co-treated with Blood Glucose deficiency] results in increased positive regulation of NAD+ ADP-ribosyltransferase activity]], in Intestinal Mucosa (PMID 29605020)
- [necrostatin-1 affects the susceptibility to [Oxygen deficiency co-treated with Blood Glucose deficiency]] which results in decreased protein oxidation, in Intestinal Mucosa (PMID 29605020)
- [[necrostatin-1 affects the susceptibility to [Oxygen deficiency co-treated with Blood Glucose deficiency]] which results in decreased protein oxidation] which results in decreased abundance of 3-nitrotyrosine, in Intestinal Mucosa (PMID 29605020)
- necrostatin-1 inhibits the reaction [[Dibutyl Phthalate results in increased reactive oxygen species metabolic process] which results in increased abundance of Reactive Oxygen Species], in Urethra, Epithelial Cells, Cells, Cultured (PMID 39461407)
- necrostatin-1 inhibits the reaction [Doxorubicin affects regulation of heart rate], in Heart (PMID 35137609)
- necrostatin-1 affects the reaction [Doxorubicin results in increased vacuole organization], in Heart, Myocardium (PMID 35137609)
- necrostatin-1 affects the reaction [Doxorubicin affects ventricular cardiac muscle tissue morphogenesis], in Heart, Myocardium (PMID 35137609)
